Heat therapy: mechanistic underpinnings and applications to cardiovascular health
Heat therapy: mechanistic underpinnings and applications to cardiovascular health. Vienna E. Brunt, et al. J Appl Physiol (1985). 2021 Jun 1;130(6):1684-1704. PMC8285605, F3

Interactions of heat shock proteins (HSPs) in endothelial cells with three primary pathways associated with vascular function: the nitric oxide (NO) pathway, oxidative stress, and inflammation. 1: Hsp90 is essential for activation of endothelial NO synthase (eNOS) by calcium-calmodulin (Ca2+-CaM) and Akt (also known as protein kinase B). 2: Hsp70 upregulates superoxide dismutase (SOD) and Hsp25/27 upregulates glutathione peroxidase (GPx), such that the damaging effects of reactive oxygen species are attenuated. These damaging effects include a) upregulation of arginase, which then decreases available l-arginine for synthesis of NO; b) scavenging of NO; and c) scavenging of tetrahydrobiopterin (BH4), and thus uncoupling of eNOS. 3: Heat stress, most likely via Hsp70, suppresses nuclear factor-kappa-B (NF-κB), a master regulator of proinflammatory gene transcription, and its downstream effects mediated by proinflammatory cytokines tumor necrosis factor (TNF)-α and interleukin (IL)-6. Hsp70 also upregulates the anti-inflammatory cytokine IL-10, which can suppress NF-κB activation. NADPH-Ox, nicotinamide adenine dinucleotide phosphate oxidase; MAPK, mitogen-activated protein kinase; ONOO-, peroxynitrite; MCP-1, monocyte chemoattractant protein-1; ICAM-1, intercellular adhesion molecule-1; ECAM-1, endothelial cell adhesion molecule-1.
